a 2'-deoxyribonucleoside 5'-diphosphate + H2O = a 2'-deoxyribonucleoside 5'-phosphate + phosphate + H(+)
Rhea reaction RHEA:64920

Left side:
- a 2'-deoxyribonucleoside 5'-diphosphate [2'-deoxyribonucleoside 5'-diphosphate(3−)]: CHEBI:73316; formula C5H8O9P2R, charge -3; SMILES *[C@H]1C[C@H](O)[C@@H](COP(=O)([O-])OP(=O)([O-])[O-])O1
- H2O [water]: CHEBI:15377; formula H2O, charge 0; SMILES O
Right side:
- a 2'-deoxyribonucleoside 5'-phosphate [2'-deoxynucleoside 5'-monophosphate(2−)]: CHEBI:65317; formula C5H8O6PR, charge -2; SMILES *[C@H]1C[C@H](O)[C@@H](COP(=O)([O-])[O-])O1
- phosphate [hydrogenphosphate]: CHEBI:43474; formula HO4P, charge -2; SMILES O=P([O-])([O-])O
- H(+) [hydron]: CHEBI:15378; formula H, charge 1; SMILES [H+]
Reaction SMILES (left to right): *[C@H]1C[C@H](O)[C@@H](COP(=O)([O-])OP(=O)([O-])[O-])O1.[H]O[H]>>*[C@H]1C[C@H](O)[C@@H](COP(=O)([O-])[O-])O1.O=P([O-])([O-])O.[H+]
Status: approved, chemically balanced.
Cross-references: EcoCyc NUCLEOSIDE-DIPHOSPHATASE-RXN; MetaCyc NUCLEOSIDE-DIPHOSPHATASE-RXN; KEGG R00329
Comment: RHEA:64920 part of RHEA:64912
General form of 6 reaction(s):
- 8-oxo-dGDP + H2O = 8-oxo-dGMP + phosphate + H(+) (RHEA:32063)
- dADP + H2O = dAMP + phosphate + H(+) (RHEA:64928)
- dGDP + H2O = dGMP + phosphate + H(+) (RHEA:64940)
- dCDP + H2O = dCMP + phosphate + H(+) (RHEA:64952)
- dTDP + H2O = dTMP + phosphate + H(+) (RHEA:64960)
- dUDP + H2O = dUMP + phosphate + H(+) (RHEA:64972)

Enzymes curated in Swiss-Prot (1 proteins, 1 organisms):
- Staphylococcus aureus (strain NCTC 8325 / PS 47): SAOUHSC_02004, Nucleoside triphosphate/diphosphate phosphatase (Q2G2M8; experimental; PMID:27422825)

Literature: PMID:15576788
